Text mining of the figure suggests these Homo sapiens genes: MAPK14, MAP2K6, MAP2K7, MAPK10, MAPK8, AKT3, AKT1, MAPK11, MAP2K3, AKT2, MAPK9, MAPK12, JUN, MAP3K5, MAPK13

Caption: Proposed mechanisms underlying sildenafil neuroprotection against malonate-induced neurotoxicity. Inhibition of succinate dehydrogenase by malonate administration induces mitochondrial dysfunction, which triggers the generation of ROS. The increase in ROS production leads to the activation of ASK1, which, in turn, activates JNK and p38. Nuclear translocation of p38 contributes to neuronal death. Sildenafil afforded protection is independent of any change in ROS production but appears to be related to the inhibition of the ASK1–MKK3/6–p38 pathway.
Paper: Modulation of the ASK1–MKK3/6–p38/MAPK signalling pathway mediates sildenafil protection against chemical hypoxia caused by malonate. L Barros-Miñones, et al. Br J Pharmacol. 2013 Apr;168(8):1820-1834. PMC3623053, Figure 8
Pathway figure: Proposed mechanisms underlying sildenafil neuroprotection against malonate-induced neurotoxicity
